MetaCyc pathway class: Trehalose Biosynthesis

ModelSEED biochemistry holds 17 reactions in this class.

Broader classes: Organic Solute Biosynthesis; Metabolic Regulator Biosynthesis; Sugar Biosynthesis; Carbohydrate Biosynthesis

Pathways whose reactions all fall in this class (7):
- trehalose biosynthesis I (4 reactions)
- trehalose biosynthesis II (3 reactions)
- trehalose biosynthesis III (2 reactions)
- trehalose biosynthesis IV (1 reactions)
- trehalose biosynthesis V (5 reactions)
- trehalose biosynthesis VI (2 reactions)
- trehalose biosynthesis VII (2 reactions)